A tailoring enzyme of natural product biosynthesis.

Cofactors: SAM

Reaction 1: methylation. O-methyltransferase and is responsible for the methylation of the phenolic hydroxyl group in the dichloroisoeverninic acid moiety.
  COC[C@H]1O[C@@H](O[C@@H]2OC[C@@H]3O[C@]4(O[C@H]3[C@H]2OC(=O)C(C)C)O[C@H](C)[C@@](O)(C(C)=O)C2OCOC24)[C@@H](OC)[C@@H](O)[C@@H]1O[C@@H]1O[C@H](C)[C@H](OC)[C@H](O[C@H]2C[C@@]3(C)OC4(C[C@H](O)[C@H](O[C@H]5C[C@@H](O)[C@H](OC(=O)c6c(C)c(Cl)c(O)c(Cl)c6O)[C@@H](C)O5)[C@@H](C)O4)O[C@@H]3[C@@H](C)O2)[C@H]1O => COC[C@H]1O[C@@H](O[C@@H]2OC[C@@H]3O[C@]4(O[C@H]3[C@H]2OC(=O)C(C)C)O[C@H](C)[C@@](O)(C(C)=O)C2OCOC24)[C@@H](OC)[C@@H](O)[C@@H]1O[C@@H]1O[C@H](C)[C@H](OC)[C@H](O[C@H]2C[C@@]3(C)OC4(C[C@H](O)[C@H](O[C@H]5C[C@@H](O)[C@H](OC(=O)c6c(C)c(Cl)c(O)c(Cl)c6OC)[C@@H](C)O5)[C@@H](C)O4)O[C@@H]3[C@@H](C)O2)[C@H]1O
  reaction SMARTS: [#6:1]-[#8:2]-[#6:3]\[#6@@:4]1-[#6@@:41](/[#8:42]/[#6@:43]2-[#6@:93](\[#8:94])-[#6@@:50](/[#8:51]\[#6@@:52]3-[#8:92]-[#6@:90](\[#6:91])-[#6@@:89]4-[#6@@:54](-[#8:56]-[#6:57]5(-[#8:88]/4)-[#8:87]-[#6@:85](\[#6:86])-[#6@@:61](/[#8:62]\[#6@@:63]4-[#8:84]-[#6@:82](\[#6:83])-[#6@@:67](/[#8:68]-[#6:69](-[#6:71]6:[#6:80](-[#8:81]):[#6:78](-[Cl:79]):[#6:76](-[#8:77]):[#6:74](-[Cl:75]):[#6:72]:6-[#6:73])=[#8:70])-[#6@:65](\[#8:66])-[#6:64]-4)-[#6@@:59](/[#8:60])-[#6:58]-5)(/[#6:55])-[#6:53]-3)-[#6@@:47](/[#8:48]-[#6:49])-[#6@@:45](/[#6:46])-[#8:44]-2)-[#6@:39](\[#8:40])-[#6@:36](\[#8:37]-[#6:38])-[#6@:6](\[#8:7]/[#6@:8]2-[#6@:16](\[#8:17]-[#6:18](-[#6:20](-[#6:22])-[#6:21])=[#8:19])-[#6@:15]3-[#6@@:11](-[#8:12]/[#6@:13]4(-[#6:35]5-[#6:31](-[#8:32]-[#6:33]-[#8:34]-5)-[#6@@:26](-[#6:28](=[#8:30])-[#6:29])(/[#8:27])-[#6@@:24](/[#6:25])-[#8:23]-4)-[#8:14]\3)/[#6:10]-[#8:9]-2)-[#8:5]-1>>[#6:1]-[#8:2]-[#6:3]\[#6@@:4]1-[#6@@:41](/[#8:42]/[#6@:43]2-[#6@:93](\[#8:94])-[#6@@:50](/[#8:51]\[#6@@:52]3-[#8:92]-[#6@:90](\[#6:91])-[#6@@:89]4-[#6@@:54](-[#8:56]-[#6:57]5(-[#8:88]/4)-[#8:87]-[#6@:85](\[#6:86])-[#6@@:61](/[#8:62]\[#6@@:63]4-[#8:84]-[#6@:82](\[#6:83])-[#6@@:67](/[#8:68]-[#6:69](-[#6:71]6:[#6:80](-[#8:81]-[#6]):[#6:78](-[Cl:79]):[#6:76](-[#8:77]):[#6:74](-[Cl:75]):[#6:72]:6-[#6:73])=[#8:70])-[#6@:65](\[#8:66])-[#6:64]-4)-[#6@@:59](/[#8:60])-[#6:58]-5)(/[#6:55])-[#6:53]-3)-[#6@@:47](/[#8:48]-[#6:49])-[#6@@:45](/[#6:46])-[#8:44]-2)-[#6@:39](\[#8:40])-[#6@:36](\[#8:37]-[#6:38])-[#6@:6](\[#8:7]/[#6@:8]2-[#6@:16](\[#8:17]-[#6:18](-[#6:20](-[#6:21])-[#6:22])=[#8:19])-[#6@:15]3-[#6@@:11](-[#8:12]/[#6@:13]4(-[#6:35]5-[#6:31](-[#8:32]-[#6:33]-[#8:34]-5)-[#6@@:26](-[#6:28](=[#8:30])-[#6:29])(/[#8:27])-[#6@@:24](/[#6:25])-[#8:23]-4)-[#8:14]\3)/[#6:10]-[#8:9]-2)-[#8:5]-1
  evidence: Knock-out studies; doi:10.1016/j.chembiol.2004.08.016

References: doi:10.1016/j.chembiol.2004.08.016, doi:10.1016/S1074-5521(01)00040-0

The enzyme is AviG4, O-methyltransferase (MITE MITE0000002; uniprot UPI0002ABF9ED, genpept ELS56114.1).